acetoacetyl-CoA(4-) (Homo sapiens): relations recorded in HumanCyc
The pairs below are inferred automatically from reactions and complexes. Any citations are for those, not for the pair itself.

acetoacetyl-CoA(4-) is produced from coenzyme A(4-) [PMID 1358203, 4073493, 7061490, 7893153, 11087424, 11108725 and 3 more].